# succinoglycan exporter
KEGG ortholog K16553
Symbol: exoT
